# Mitochondria;Nucleoli fibrillar center
Organism: Homo sapiens
Source: HPA subcellular, main location

Members (3):
- HEXD, MRPL23, PARS2